# The Two TMS Maurer's Cleft Protein (MC-2TM) Family (TC 9.B.187)

Transporter Classification Database family. Class 9: Incompletely Characterized Transport Systems; subclass 9.B: Putative transport proteins.

Plasmodium falciparum Maurer's clefts participate in the transport of macromolecules within the cytoplasm, including the transport of virulence proteins to the erythrocyte membrane surface. Tsarukyanova et al. 2009 identified a family of genes, PfMC-2TM, encoding transmembrane proteins located within the intramembranous network of the infected erythrocyte. They showed that PfMC-2TM is located in the Maurer's clefts throughout the intracellular blood stage, and domains of PfMC-2TM localized in the parasitophorous vacuole and parasitophorous vacuole membrane. The distribution of the 130 kDa Maurer's cleft protein changes from within the parasite to the clefts during intracellular development as the parasite matures from young trophozoite to segmented schizont (Tsarukyanova et al. 2009). Warncke and Beck 2019 reviewed the molecular level of each host cell-remodeling step at each stage of the intraerythrocytic development of P. falciparum They described key events, such as invasion, knob formation, and egress, and identify the interactions between exported parasite proteins and the host cell cytoskeleton. Finally, they discussed each remodeling step with respect to time and specific requirements of the developing parasite to explain host cell remodeling in a stage-specific manner (Warncke and Beck 2019).